Equation: 1D-myo-inositol 1,2,3,5,6-pentakisphosphate + H2O = 1D-myo-inositol 1,2,3,6-tetrakisphosphate + phosphate
Participants:
- 1D-myo-inositol 1,2,3,5,6-pentakisphosphate [1D-myo-inositol 1,2,3,5,6-pentakisphosphate(10−)]: CHEBI:58747; formula C6H7O21P5, charge -10; SMILES O=P([O-])([O-])O[C@@H]1[C@H](OP(=O)([O-])[O-])[C@H](OP(=O)([O-])[O-])[C@@H](O)[C@H](OP(=O)([O-])[O-])[C@H]1OP(=O)([O-])[O-]
- H2O [water]: CHEBI:15377; formula H2O, charge 0; SMILES O
- 1D-myo-inositol 1,2,3,6-tetrakisphosphate [1D-myo-inositol 1,2,3,6-tetrakisphosphate(8−)]: CHEBI:195534; formula C6H8O18P4, charge -8; SMILES O=P([O-])([O-])O[C@@H]1[C@H](OP(=O)([O-])[O-])[C@H](OP(=O)([O-])[O-])[C@@H](O)[C@H](O)[C@H]1OP(=O)([O-])[O-]
- phosphate [hydrogenphosphate]: CHEBI:43474; formula HO4P, charge -2; SMILES O=P([O-])([O-])O
Reaction SMILES (left to right): O=P([O-])([O-])O[C@@H]1[C@H](OP(=O)([O-])[O-])[C@H](OP(=O)([O-])[O-])[C@@H](O)[C@H](OP(=O)([O-])[O-])[C@H]1OP(=O)([O-])[O-].[H]O[H]>>O=P([O-])([O-])O[C@@H]1[C@H](OP(=O)([O-])[O-])[C@H](OP(=O)([O-])[O-])[C@@H](O)[C@H](O)[C@H]1OP(=O)([O-])[O-].O=P([O-])([O-])O
Status: approved, chemically balanced.

Enzymes curated in Swiss-Prot (5 proteins, 5 organisms):
- Homo sapiens (Human): MINPP1 (Q9UNW1; physiological direction left-to-right; experimental; PMID:36589890)
- Gallus gallus (Chicken): MINPP1 (F1NPQ2; physiological direction left-to-right; by similarity)
- Mus musculus (Mouse): Minpp1 (Q9Z2L6; physiological direction left-to-right; by similarity)
- Pongo abelii (Sumatran orangutan) (Pongo pygmaeus abelii): MINPP1 (Q5R890; physiological direction left-to-right; by similarity)
- Rattus norvegicus (Rat): Minpp1 (O35217; physiological direction left-to-right; by similarity)

Literature: PMID:36589890

Enzyme classification: EC 3.1.3.62, multiple inositol-polyphosphate phosphatase
Cross-references: MetaCyc RXN-7247
Rhea entry RHEA:77111.
